MNXR169893: glycoprotein-mannosyl O(6)-kinase

Reaction: 3-O-(N-acetyl-beta-D-galactosaminyl-(1->3)-N-acetyl-beta-D-glucosaminyl-(1->4)-alpha-D-mannosyl)-L-seryl-[protein] (MNXM1090621) + ATP (MNXM3) = 3-O-(N-acetyl-beta-D-galactosaminyl-(1->3)-N-acetyl-beta-D-glucosaminyl-(1->4)-6-O-phospho-alpha-D-mannosyl)-L-seryl-[protein] (MNXM1090622) + ADP (MNXM40333)
Not balanced or not checked.
Compounds:
- 3-O-(N-acetyl-beta-D-galactosaminyl-(1->3)-N-acetyl-beta-D-glucosaminyl-(1->4)-alpha-D-mannosyl)-L-seryl-[protein] (MNXM1090621; rheaG:13306)
- ATP (MNXM3; chebi:30616), C10H12N5O13P3, charge -4, SMILES NC1=NC=NC2=C1N=CN2[C@@H]1O[C@H](COP(=O)([O-])OP(=O)([O-])OP(=O)([O-])[O-])[C@@H](O)[C@H]1O
- 3-O-(N-acetyl-beta-D-galactosaminyl-(1->3)-N-acetyl-beta-D-glucosaminyl-(1->4)-6-O-phospho-alpha-D-mannosyl)-L-seryl-[protein] (MNXM1090622; rheaG:13307)
- ADP (MNXM40333; chebi:456216), C10H12N5O10P2, charge -3, SMILES NC1=NC=NC2=C1N=CN2[C@@H]1O[C@H](COP(=O)([O-])OP(=O)([O-])[O-])[C@@H](O)[C@H]1O
EC numbers: 2.7.1.183 (glycoprotein-mannosyl O(6)-kinase)

The same reaction in each source database:
- Rhea 52604: 3-O-(N-acetyl-beta-D-galactosaminyl-(1->3)-N-acetyl-beta-D-glucosaminyl-(1->4)-alpha-D-mannosyl)-L-seryl-[protein] + ATP = 3-O-(N-acetyl-beta-D-galactosaminyl-(1->3)-N-acetyl-beta-D-glucosaminyl-(1->4)-6-O-phospho-alpha-D-mannosyl)-L-seryl-[protein] + ADP + H(+)
